Hypothesis diagram of the regulatory mechanism of Twist1, Tie1, Tie2, Angs, and Akt/Foxo1 in endothelial cells
The Changes of Twist1 Pathway in Pulmonary Microvascular Permeability in a Newborn Rat Model of Hyperoxia-Induced Acute Lung Injury. Ying Ruan, et al. Front Pediatr. 2020;8:190. PMC7190807, F9

Hypothesis diagram of the regulatory mechanism of Twist1, Tie1, Tie2, Angs, and Akt/Foxo1 in endothelial cells. Twist1-Tie2-Akt/Foxo1 pathway combined to Angs signal may play an important role in hyperoxia-induced increase of pulmonary microvascular permeability. We hypothesize that hyperoxia impaired pulmonary vascular permeability may be associated with disruption of Ang1-Tie2 signaling and decreased Akt/Foxo1 pathways that increase Ang2 production, and the Twist1 and Tie1 may be involved in the regulation of this process.

Possible Homo sapiens genes, matched automatically to the figure's text: AIR, TWIST1, TIE1
Possible Mus musculus genes, matched automatically to the figure's text: Twist1, Ang2, Tie1
